BioModels BIOMD0000000089: Locke2006_CircClock_LL

Organism: Arabidopsis thaliana
Publication: PMID 17102804
Annotated as: GO:0042752

This a model from the article:
Experimental validation of a predicted feedback loop in the multi-oscillator clock of Arabidopsis thaliana.
Locke JC, Kozma-Bognár L, Gould PD, Fehér B, Kevei E, Nagy F, Turner MS, Hall A, Millar AJ Mol. Syst. Biol.2006;Volume:2;Page:59 17102804,
Abstract:
Our computational model of the circadian clock comprised the feedback loop between LATE ELONGATED HYPOCOTYL (LHY), CIRCADIAN CLOCK ASSOCIATED 1 (CCA1) and TIMING OF CAB EXPRESSION 1 (TOC1), and a predicted, interlocking feedback loop involving TOC1 and a hypothetical component Y. Experiments based on model predictions suggested GIGANTEA (GI) as a candidate for Y. We now extend the model to include a recently demonstrated feedback loop between the TOC1 homologues PSEUDO-RESPONSE REGULATOR 7 (PRR7), PRR9 and LHY and CCA1. This three-loop network explains the rhythmic phenotype of toc1 mutant alleles. Model predictions fit closely to new data on the gi;lhy;cca1 mutant, which confirm that GI is a major contributor to Y function. Analysis of the three-loop network suggests that the plant clock consists of morning and evening oscillators, coupled intracellularly, which may be analogous to coupled, morning and evening clock cells in Drosophila and the mouse.
The model describes a three loops model of the Arabidopsis circadian clock. It provides initial conditions, parameter values and reactions for the production rates of the following species: LHY mRNA (cLm), cytoplasmic LHY (cLc), nuclear LHY (cLn), TOC1 mRNA (cTm), cytoplasmic TOC1 (cTc), nuclear TOC1 (cTn), X mRNA (cXm), cytoplasmic X (cXc), nuclear X (cXn), Y mRNA (cYm), cytoplasmic Y (cYc), nuclear Y (cYn), nuclear P (cPn), APRR7/9 mRNA, cytoplasmic APRR7/9, and nuclear APRR7/9.
The paper describes the behaviour of the model in constant light (LL) and day-night cycle (LD). However, the current model only contains the LL cycle. Some parameter values should be changed from the wild-type (WT) ones in order to simulate the effect of mutations. These changes are listed in the notes of relevant parameters.

Compartments: cell (size 1) GO:0005623

Species
- LHY mRNA: symbol cLm; initial 0.4625; CHEBI:33699
- LHY protein in cytoplasm: symbol cLc; initial 0.0132; UniProt O81713 LHY; UniProt P92973 CCA1
- LHY protein in nucleus: symbol cLn; initial 0.0699; UniProt P92973 CCA1; UniProt O81713 LHY
- TOC1 mRNA: symbol cTm; initial 0.4303; CHEBI:33699
- TOC1 protein  in cytoplasm: symbol cTc; initial 10.2965; UniProt Q9LKL2 APRR1
- TOC1 protein in nucleus: symbol cTn; initial 0.5402; UniProt Q9LKL2 APRR1
- X mRNA: symbol cXm; initial 0.0957; CHEBI:33699
- X protein in cytoplasm: symbol cXc; initial 1.5413
- X protein in nucleus: symbol cXn; initial 0.4585
- Y mRNA: symbol cYm; initial 0.0303; CHEBI:33699
- Y protein in the cytoplasm: symbol cYc; initial 0.0041; UniProt Q9SQI2 GI
- Y protein in nucleus: symbol cYn; initial 0.0122; UniProt Q9SQI2 GI
- light sensitive protein P: symbol cPn; initial 0.8476
- PPR7/9 mRNA: symbol cAm; initial 14.6921; CHEBI:33699
- PPR7/9 protein in cytoplasm: symbol cAc; initial 0.7027; UniProt Q93WK5 APRR7; UniProt Q8L500 APRR9
- PPR7/9 protein in nucleus: symbol cAn; initial 0.8648; UniProt Q93WK5 APRR7; UniProt Q8L500 APRR9

Reactions
1. cLm transcription (transcription): (nothing) => LHY mRNA
   modifiers: PPR7/9 protein in nucleus (lowers the rate), X protein in nucleus (raises the rate), light sensitive protein P (raises the rate)
   rate = compartment * g0^alpha / (g0^alpha + cAn^alpha) * (light * (q1 * cPn + n0) + n1 * cXn^a / (g1^a + cXn^a))
   GO:0006351
2. cLm degradation (degradation): LHY mRNA => (nothing)
   rate = compartment * function_1(m1, cLm, k1)
   GO:0006402
3. cLc translation (translation): (nothing) => LHY protein in cytoplasm
   modifier: LHY mRNA (raises the rate)
   rate = compartment * p1 * cLm
   GO:0006412
4. LHY protein translocation (transport): LHY protein in cytoplasm <=> LHY protein in nucleus
   rate = compartment * (r1 * cLc - r2 * cLn)
   GO:0000060
5. cLc degradation (degradation): LHY protein in cytoplasm => (nothing)
   rate = compartment * function_1(m2, cLc, k2)
   GO:0030163
6. cLn degradation (degradation): LHY protein in nucleus => (nothing)
   rate = compartment * function_1(m3, cLn, k3)
   GO:0030163
7. cTm  transcription (transcription): (nothing) => TOC1 mRNA
   modifiers: Y protein in nucleus (raises the rate), LHY protein in nucleus (lowers the rate)
   rate = compartment * n2 * cYn^b / (g2^b + cYn^b) * g3^c / (g3^c + cLn^c)
   GO:0006351
8. cTm degradation (degradation): TOC1 mRNA => (nothing)
   rate = compartment * function_1(m4, cTm, k4)
   GO:0006402
9. Y protein translocation (transport): Y protein in the cytoplasm <=> Y protein in nucleus
   rate = compartment * (r7 * cYc - r8 * cYn)
   GO:0000060
10. cYn degradation (degradation): Y protein in nucleus => (nothing)
   rate = compartment * function_1(m14, cYn, k12)
   GO:0030163
11. cYc translation (translation): (nothing) => Y protein in the cytoplasm
   modifier: Y mRNA (raises the rate)
   rate = compartment * p4 * cYm
   GO:0006412
12. cYc degradation (degradation): Y protein in the cytoplasm => (nothing)
   rate = compartment * function_1(m13, cYc, k11)
   GO:0030163
13. X protein translocation (transport): X protein in cytoplasm <=> X protein in nucleus
   rate = compartment * (r5 * cXc - r6 * cXn)
   GO:0000060
14. cXc degradation (degradation): X protein in cytoplasm => (nothing)
   rate = compartment * function_1(m10, cXc, k8)
   GO:0030163
15. cXc translation (translation): (nothing) => X protein in cytoplasm
   modifier: X mRNA (raises the rate)
   rate = compartment * p3 * cXm
   GO:0006412
16. cXn degradation (degradation): X protein in nucleus => (nothing)
   rate = compartment * function_1(m11, cXn, k9)
   GO:0030163
17. cAc translation (translation): (nothing) => PPR7/9 protein in cytoplasm
   modifier: PPR7/9 mRNA (raises the rate)
   rate = compartment * p6 * cAm
   GO:0006412
18. PPR7/9 protein translocation (transport): PPR7/9 protein in cytoplasm <=> PPR7/9 protein in nucleus
   rate = compartment * (r9 * cAc - r10 * cAn)
   GO:0000060
19. cAc degradation (degradation): PPR7/9 protein in cytoplasm => (nothing)
   rate = compartment * function_1(m17, cAc, k15)
   GO:0030163
20. cAn degradation (degradation): PPR7/9 protein in nucleus => (nothing)
   rate = compartment * function_1(m18, cAn, k16)
   GO:0030163
21. light dependent production of protein P (production): (nothing) => light sensitive protein P
   rate = (1 - light) * p5 * compartment
   GO:0045727
22. light activation protein P degradation (degradation): light sensitive protein P => (nothing)
   rate = q3 * light * cPn * compartment
   GO:0030163
23. cPn degradation (degradation): light sensitive protein P => (nothing)
   rate = compartment * m15 * cPn / (k13 + cPn)
   GO:0030163
24. light activation of cAm transcription (transcription): (nothing) => PPR7/9 mRNA
   modifier: light sensitive protein P (raises the rate)
   rate = light * q4 * cPn * compartment
   GO:0006351
25. light independent cAm transcription (transcription): (nothing) => PPR7/9 mRNA
   modifier: LHY protein in nucleus (raises the rate)
   rate = compartment * n6 * cLn^g / (g7^g + cLn^g)
   GO:0006351
26. cAm degradation (degradation): PPR7/9 mRNA => (nothing)
   rate = compartment * m16 * cAm / (k14 + cAm)
   GO:0006402
27. cXm transcription (transcription): (nothing) => X mRNA
   modifier: TOC1 protein in nucleus (raises the rate)
   rate = compartment * n3 * cTn^d / (g4^d + cTn^d)
   GO:0006351
28. cXm degradation (degradation): X mRNA => (nothing)
   rate = compartment * m9 * cXm / (k7 + cXm)
   GO:0006402
29. cTc translation (translation): (nothing) => TOC1 protein  in cytoplasm
   modifier: TOC1 mRNA (raises the rate)
   rate = p2 * compartment * cTm
   GO:0006412
30. TOC1 protein translocation (transport): TOC1 protein  in cytoplasm <=> TOC1 protein in nucleus
   rate = compartment * ((-r4) * cTn + r3 * cTc)
   GO:0000060
31. light activation degradation of cTc (degradation): TOC1 protein  in cytoplasm => (nothing)
   rate = compartment * (1 - light) * m5 * cTc / (k5 + cTc)
   GO:0030163, GO:0045732
32. light independent degradation of cTc (degradation): TOC1 protein  in cytoplasm => (nothing)
   rate = m6 * compartment * cTc / (k5 + cTc)
   GO:0030163
33. light activation degradation of cTn (degradation): TOC1 protein in nucleus => (nothing)
   rate = compartment * (1 - light) * m7 * cTn / (k6 + cTn)
   GO:0030163
34. light independent degradation cTn (degradation): TOC1 protein in nucleus => (nothing)
   rate = m8 * compartment * cTn / (k6 + cTn)
   GO:0030163
35. cYm transcription (transcription): (nothing) => Y mRNA
   modifiers: TOC1 protein in nucleus (lowers the rate), LHY protein in nucleus (lowers the rate), light sensitive protein P (raises the rate)
   rate = compartment * (light * q2 * cPn + (light * n4 + n5) * g5^e / (g5^e + cTn^e)) * g6^f / (g6^f + cLn^f)
   GO:0006351
36. cYm degradation (degradation): Y mRNA => (nothing)
   rate = compartment * m12 * cYm / (k10 + cYm)
   GO:0006402

Functions
- function_1(V, substrate, Km) = V * substrate / (Km + substrate)

Parameters
q1 = 4.1954; n0 = 0.05; g0 = 1; alpha = 4; n1 = 7.8142; a = 1.2479; g1 = 3.1383; m1 = 1.999; k1 = 2.392; p1 = 0.8295; r1 = 16.8363; r2 = 0.1687
m2 = 20.44; k2 = 1.5644; m3 = 3.6888; k3 = 1.2765; n2 = 3.0087; b = 1.0258; g2 = 0.0368; g3 = 0.2658; c = 1.0258; m4 = 3.8231; k4 = 2.5734; p2 = 4.324
r3 = 0.3166; r4 = 2.1509; m5 = 0.0013; m6 = 3.1741; k5 = 2.7454; m7 = 0.0492; m8 = 4.0424; k6 = 0.4033; n3 = 0.2431; d = 1.4422; g4 = 0.5388; m9 = 10.1132
k7 = 6.5585; p3 = 2.147; r5 = 1.0352; r6 = 3.3017; m10 = 0.2179; k8 = 0.6632; m11 = 3.3442; k9 = 17.1111; q2 = 2.4017; n4 = 0.0857; n5 = 0.1649; g5 = 1.178
g6 = 0.0645; e = 3.6064; f = 1.0237; m12 = 4.297; k10 = 1.7303; p4 = 0.2485; r7 = 2.2123; r8 = 0.2002; m13 = 0.1347; k11 = 1.8258; m14 = 0.6114; k12 = 1.8066
p5 = 0.5; k13 = 1.2; m15 = 1.2; q3 = 1; q4 = 2.4514; g = 1.0258; n6 = 8.0706; g7 = 0.0004; m16 = 12.2398; k14 = 10.3617; p6 = 0.2907; r9 = 0.2528
r10 = 0.2212; m17 = 4.4505; k15 = 0.0703; m18 = 0.0156; k16 = 0.6104; light = 1